Pskh1 (MGI:MGI:3528383)
GO-CAM causal activity model. Organism: Mus musculus.

Annotated activities:
- Pskh1 acts causally upstream of or within heart development [mutant phenotype: PMID 25807483]
- Pskh1 acts causally upstream of or within protein phosphorylation [direct assay: PMID 15526037]
- Pskh1 acts causally upstream of or within determination of left/right symmetry [mutant phenotype: PMID 25807483]
- Pskh1 has protein kinase activity [direct assay: PMID 15526037]